Compound: 2-Aminomalonate semialdehyde
KEGG compound C11822
Also called: 2-Ammoniomalonate semialdehyde

Properties:
Formula: C3H5NO3
Exact mass: 103.0269
Mol weight: 103.08

Reactions:
L-Serine + NADP+ <=> 2-Aminomalonate semialdehyde + NADPH + H+ (R06126, EC 1.1.1.276)
2-Aminomalonate semialdehyde <=> Aminoacetaldehyde + CO2 (R06830, EC 1.1.1.276, 1.1.1.387)
L-Serine + NAD+ <=> 2-Aminomalonate semialdehyde + NADH + H+ (R10985, EC 1.1.1.387)

Cross-references:
PubChem: 13986
NIKKAJI: J769.998K
